Text mining of the figure suggests these Mus musculus genes: ba, Fgf15, Fgfr4

Caption: Bile acids and FGF19 increase stability of hepatic SHP by inhibiting ubiquitin–proteasomal degradation and activating ERK pathway. SHP is rapidly degraded by the ubiquitin–proteasomal pathway with a half-life <30 min. Bile acids not only increase SHP gene induction by activation of the nuclear bile acid receptor FXR, but also substantially increase SHP stability by activating ERK and inhibiting proteasomal degradation. Treatment with a primary bile acid, CDCA, increases phosphorylation of SHP at Ser26 and inhibits ubiquitination at Lys122/Lys123, which results in increased SHP stability. Bile acid-induced intestinal FGF19 predominantly increases SHP stability, with little effect on SHP gene induction, by activating ERK and inhibiting ubiquitination and proteasomal degradation.
Paper: Bile acid signaling pathways increase stability of Small Heterodimer Partner (SHP) by inhibiting ubiquitin–proteasomal degradation. Ji Miao, et al. Genes Dev. 2009 Apr 15;23(8):986-996. PMC2675865, F7
Pathway figure: Bile acids and FGF19 increase stability of hepatic SHP by inhibiting ubiquitin–proteasomal degradation and activating ERK pathway
